Disease: Giant cell tumor of bone
KEGG disease H01470
Category: Cancer

Giant-cell tumor of bone (GCTB) is a rare osteolytic tumor of the bone. Although classified as a benign tumor, GCTB is characterized by local aggressiveness and risk of local recurrence. Its name is derived from the numerous multinucleated giant cells found within the tumor, which are principally responsible for the extensive bone resorption that is characteristic of GCTB. However, the neoplastic components of GCTB are the spindle-like stromal cells, which produce RANKL that recruits monocytic osteoclast precursors from blood to the tumor, and stimulates differentiation into multinucleated giant cells. Recently, denosumab (RANKL inhibitor) has become a new treatment option for locally advanced GCTB.

Genes:
  RANKL (overexpression) (TNF superfamily member 11)
  H3F3A (mutation) (H3.3 histone A)
  TP53 (mutation) (tumor protein p53)
  HRAS (mutation) (HRas proto-oncogene, GTPase)

Pathways:
  Osteoclast differentiation (hsa04380)

Drugs:
  Denosumab

Classification:
  Human diseases in ICD-11 classification > 02 Neoplasms > Malignant neoplasms, except primary neoplasms of lymphoid, haematopoietic, central nervous system or related tissues > Malignant neoplasms, stated or presumed to be primary, of specified sites, except of lymphoid, haematopoietic, central nervous system or related tissues > Malignant mesenchymal neoplasms > 2B51  Osteosarcoma, primary site

Cross-references:
  ICD-11: 2B51
  MeSH: D018212

References:
  van der Heijden L et al. The clinical approach toward giant cell tumor of bone. Oncologist 19:550-61 (2014) PMID:24718514 [description, gene, drug]
  Dufresne A et al. Giant-cell tumor of bone, anti-RANKL therapy. Bonekey Rep 1:149 (2012) PMID:24363925 [description, gene, drug]
  Cowan RW and Singh G. Giant cell tumor of bone: a basic science perspective. Bone 52:238-46 (2013) PMID:23063845 [description, gene, drug]
  Skubitz KM. Giant cell tumor of bone: current treatment options. Curr Treat Options Oncol 15:507-18 (2014) PMID:24788576 [description, gene, drug]
